Regulation of neuron apoptotic process enabled by pla2g6 Drer
Organism: Danio rerio
Type: Gene Ontology causal activity model

Activities:
1. activity of pla2g6 [PMID 42196263]
   is causally upstream of or within regulation of neuron apoptotic process [PMID 42196263]

Gene products: pla2g6